microRNA: dme-miR-12-5p
Species: Drosophila melanogaster
Database: miRTarBase
Content: experimentally tested microRNA to target interactions; genes are those of the organism named

Repressed targets with strong evidence (4):
- rt (rotated abdomen): Luciferase reporter assay; PMID 15738385
- cos (costa): GFP reporter assay (site AAAAATGTATAACAGATTACTCC); PMID 18493062
- fu (fused): GFP reporter assay (site GTAAGCGATTTAAAATATACTCA, AGCAGTTCGTCGATGTAGTTCCCG); PMID 18493062
- smo (smoothened): GFP reporter assay (site AGAACTACGAATTACGAATACTCA); PMID 18493062
